MNXR198409: RXN-9463.c

Reaction: GDP (MNXM1103285) + 3 H(+) (MNXM1) + XLFG-Xyloglucans (MNXM732719) = GDP-L-fucose (MNXM1364175) + Xyloglucans-Galactose-23 (MNXM741473)
Mass and charge balanced.
EC numbers: 2.4.1.-

The same reaction in each source database:
- ModelSEED rxn25589 (RXN-9463.c): GUANOSINE_DIPHOSPHATE_FUCOSE + Xyloglucans-Galactose-23 = GDP + XLFG-Xyloglucans
- ModelSEED rxn25590 (RXN-9463.g): GUANOSINE_DIPHOSPHATE_FUCOSE + Xyloglucans-Galactose-23 = GDP + XLFG-Xyloglucans
